Ubiquinone biosynthesis in Jannaschia sp. (strain CCS1)

Class: Cofactor biosynthesis

Member: Ubiquinone biosynthesis O-methyltransferase, gene ubiG (Jann_0298), UniProt Q28VP7, EC 2.1.1.222, 2.1.1.64
  a 3-demethylubiquinol + S-adenosyl-L-methionine = a ubiquinol + S-adenosyl-L-homocysteine + H(+) [RHEA:44380]
  a 3-(all-trans-polyprenyl)benzene-1,2-diol + S-adenosyl-L-methionine = a 2-methoxy-6-(all-trans-polyprenyl)phenol + S-adenosyl-L-homocysteine + H(+) [RHEA:31411]
  Function: O-methyltransferase that catalyzes the 2 O-methylation steps in the ubiquinone biosynthetic pathway.
  Evidence for the pathway: by sequence model
